A drug group

[Class]
- Neuropsychiatric agent
- DG02030  Anesthetics
- DG02027  General anesthetics

The drug group described above: Hydroxybutyric acid
KEGG drug group DG00798

[Members]
- C00989  4-Hydroxybutanoic acid
- D05866  Sodium oxybate (USAN)  <US>
